11,20-dihydroxyferruginol (cpd32140) in ModelSEED biochemistry

formula C20H30O3, charge 0, mass 318.455; SMILES CC(C)c1cc2c(c(O)c1O)[C@@]1(CO)CCCC(C)(C)[C@@H]1CC2; InChIKey ZBPGOZPDUZTLRB-MGPUTAFESA-N

Synonyms: abieta-8,11,13-triene-11,12,20-triol

MetaCyc CPD-20271; ChEBI 138965

Formed in:
- O2 + Reduced flavin + 11-hydroxyferruginol <=> H2O + H+ + Flavin + 11,20-dihydroxyferruginol (rxn43920, EC 1.14.14.67)
- O2 + 11-hydroxyferruginol + reduced [NADPH--hemoprotein reductase] <=> H2O + H+ + 11,20-dihydroxyferruginol + oxidized [NADPH--hemoprotein reductase] (rxn53902)